Compound: Dronabinol
KEGG compound C06972
Also called: Delta9-Tetrahydrocannabinol; Tetrahydrocannabinol; THC

Properties
  Formula: C21H30O2
  Exact mass: 314.2246
  Mol weight: 314.46

Reactions
  Delta9-Tetrahydrocannabinolate <=> Dronabinol + CO2 (R12102)

Pathways
  Biosynthesis of various plant secondary metabolites (map00999)
  Metabolic pathways (map01100)
  Biosynthesis of secondary metabolites (map01110)

Modules
  Cannabidiol biosynthesis, malonyl-CoA => cannabidiol/dronabinol (M00894)

Classification
  Lipids > PK  Polyketides > PK13 Aromatic polyketides > PK1312 Other aromatic polyketides
  Phytochemical compounds > Polyketides > Others > Cannabinoids
  Secondary metabolites in pathway maps [br08011.html] > Biosynthetic pathways and modules of secondary metabolites

Comment
  Same as: D00306

Cross-references
  CAS: 1972-08-3
  PubChem: 9186
  ChEBI: 66964
  LIPIDMAPS: LMPK13120004
  KNApSAcK: C00002675
  PDB-CCD: TCI[PDBj]
  J-GLOBAL: J882F
